MNXR118421: reaction in the MetaNetX namespace

Reaction: S-adenosyl-L-homocysteine + H(+) + rhamnacene = S-adenosyl-L-methionine + rhamnetin
Mass and charge balanced.
EC numbers: 2.1.1

The same reaction in each source database:
- MetaCyc RXN-13933: S-adenosyl-L-methionine + rhamnetin => 7,3'-dimethylquercetin + S-adenosyl-L-homocysteine + H+
- Rhea 73271: rhamnetin + S-adenosyl-L-methionine = rhamnacene + S-adenosyl-L-homocysteine + H(+)
- ModelSEED rxn46538: S-Adenosyl-L-methionine + Rhamnetin = S-Adenosyl-homocysteine + H+ + 7,3'-dimethylquercetin
